FGFR3b ligand binding and activation

Organism: Homo sapiens
Source: Reactome R-HSA-190371; GO: fibroblast growth factor receptor signaling pathway (GO:0008543)

Parent pathway: FGFR3 ligand binding and activation

This pathway depicts the binding of an experimentally-verified range of ligands to FGFR3b. While binding affinities may vary considerably within this set, the ligands listed have been established to bring about receptor activation at their reported physiological concentrations.
Evidence (PubMed): 16597617

Steps in order:

Step 1. FGFR3b binds to FGF
In this reaction, FGF receptor in the plasma membrane binds an associating extracellular ligand, a requisite step for subsequent activation. The resulting complex consists of dimerized receptor, two ligand molecules, and heparan sulfate. Also, TGFBR3 (beta-glycan) facilitates the binding of FGF2 with its receptor FGFR1 by binding with FGF2 itself and bringing more ligands into receptor proximity (Andres et al. 1992, Knelson et al. 2013).
Inputs: 2 FGFR3b-binding FGFs [extracellular region] + HS [extracellular region] + 2 FGFR3-2 [plasma membrane]
Outputs: FGFR3b homodimer bound to FGF [plasma membrane]
Activators (+): HS [extracellular region]
Where:
  FGFR3b-binding FGFs = any of FGF1, FGF8-1, FGF9, FGF17-1, FGF18, FGF20
  HS = heparan sulfate
  FGFR3b homodimer bound to FGF = complex of FGFR3b homodimer, 2 FGFR3b-binding FGFs, HS
  FGFR3b homodimer = complex of 2 FGFR3-2
Evidence (PubMed): 15863029, 24216509, 16597617, 1556106
Followed by: step 2

Step 2. Autocatalytic phosphorylation of FGFR3b
The intrinsic protein tyrosine kinase activity of activated FGF receptor 3 catalyzes multiple phosphorylation events, creating a number of binding sites on its cytoplasmic tail for membrane bound docking proteins to gather intracellular signaling mediators. Based on sequence alignment, FGFR3 contains 6 of the 8 cytoplasmic tyrosine residues identified in FGFR1. Mutagenesis studies highlight the importance of tyrosine residue 724 in signaling mediated by FGFR3, including transformation, PPTN11/SHP2 phosphorylation, and activation of MAPK, PI3K and STAT pathways. These studies also identified a role for the PLCG1-binding tyrosine residue, Y760, in STAT activation, and a potential role for tyrosine 770 as a negative regulator of FGFR3 signaling.
Inputs: FGFR3b homodimer bound to FGF [plasma membrane] + 12 ATP [cytosol]
Outputs: 12 ADP [cytosol] + Activated FGFR3b homodimer [plasma membrane]
Catalyst: FGFR3b homodimer bound to FGF [plasma membrane], protein tyrosine kinase activity (EC 2.7.10.2)
Where:
  Activated FGFR3b homodimer = complex of 2 FGFR3b-binding FGFs, HS, 2 p-6Y-FGFR3b
  p-6Y-FGFR3b: with O4'-phospho-L-tyrosine at 579, O4'-phospho-L-tyrosine at 649, O4'-phospho-L-tyrosine at 650, O4'-phospho-L-tyrosine at 726, O4'-phospho-L-tyrosine at 762, O4'-phospho-L-tyrosine at 772
Evidence (PubMed): 8622701, 1379698, 1656221, 11294897
Leads on, in another pathway, to: Activated FGFR3 binds FRS3 (in FRS-mediated FGFR3 signaling); Activated FGFR3 binds FRS2 (in FRS-mediated FGFR3 signaling); Activated FGFR3 binds SHC1 (in SHC-mediated cascade:FGFR3); Activated FGFR3 binds PLCG1 (in Phospholipase C-mediated cascade; FGFR3)

Participating genes (7): FGF1, FGF17, FGF18, FGF20, FGF8, FGF9, FGFR3